# Trpv5 (transient receptor potential cation channel subfamily V member 5)

Organism: Oryctolagus cuniculus
Source: PhosphoSitePlus regulatory sites

Modified sites with a known effect (3):
- S299 phosphorylation: FLELVVSsKKREARQ | function: activity, induced; intracellular localization | note: CaR-dependent channel activation; inhibits caveolar endocytosis of TRPV5 | PMID 18305097; 19157541
- S654 phosphorylation: YVEAFKCsDKEDGQE | function: activity, induced; intracellular localization | note: CaR-dependent channel activation; inhibits caveolar endocytosis of TRPV5 | PMID 18305097; 19157541
- T709 phosphorylation: WEILRRNtLGHLNLG | function: activity, induced | PMID 19423690

Protein type: Channel, cation; Membrane protein, integral; Membrane protein, multi-pass; Motility/polarity/chemotaxis
UniProt: Q9XSM3
